# Inositol hexakisphosphate and diphosphoinositol-pentakisphosphate kinase 1 (gene HISPPD2A, UniProt A7Z050, BMDBP00353)

Organism: Bos taurus
Type: enzyme
EC: 2.7.4.24
General function: Involved in acid phosphatase activity
Specific function: Bifunctional inositol kinase that acts in concert with the IP6K kinases IP6K1, IP6K2 and IP6K3 to synthesize the diphosphate group-containing inositol pyrophosphates diphosphoinositol pentakisphosphate, PP-InsP5, and bis-diphosphoinositol tetrakisphosphate, (PP)2-InsP4. PP-InsP5 and (PP)2-InsP4, also respectively called InsP7 and InsP8, regulate a variety of cellular processes, including apoptosis, vesicle trafficking, cytoskeletal dynamics, exocytosis, insulin signaling and neutrophil activation. Phosphorylates inositol hexakisphosphate (InsP6) at positions 1 or 3 to produce PP-InsP5 which is in turn phosphorylated by IP6Ks to produce (PP)2-InsP4. Alternatively, phosphorylates at position 1 or 3 PP-InsP5, produced by IP6Ks from InsP6, to produce (PP)2-InsP4. Activated when cells are exposed to hyperosmotic stress.

## Pathways
Inositol Phosphate Metabolism (SMP0087256)

## Associated metabolites
Inositol 1,3,4,5,6-pentakisphosphate